NUBP2 (Homo sapiens): relations recorded in Comparative Toxicogenomics Database

NUBP2 is affected by 2,2',4,4'-Tetrabromodiphenyl ether [PMID 31675489]; 2,4,6-tribromophenol [PMID 31675489]; 2,4-dibromophenyl 2,4,6-tribromophenyl ether [PMID 31675489]; 3,3',5,5'-tetrabromobisphenol A [PMID 31675489]; 5-aza-2'-deoxycytidine [PMID 17908484]; Delta(9)-tetrahydrocannabinol [PMID 15454482]; acetylsalicylic acid [PMID 15456535, 15928584]; acrolein [PMID 32699268, 32845096]; alpha-pinene [PMID 32699268]; aristolochic acid A [PMID 33212167]; bisphenol A [PMID 31675489]; decabromodiphenyl ether [PMID 31675489]; disodium selenite [PMID 18175754]; ivermectin [PMID 32959892]; mifepristone [PMID 17584828]; ozone [PMID 32699268, 32845096, 35430440]; perfluorononanoic acid [PMID 25812627]; perfluorooctane-1-sulfonic acid [PMID 25812627]; perfluorooctanoic acid [PMID 25812627]; tetrahydropalmatine [PMID 20109541]; valproic acid [PMID 29154799]; volatile organic compound [PMID 32699268].